Regulated entity: Neuronal nicotinic acetylcholine receptor complex, alpha4-alpha5-beta2
Type: complex
Organism: Homo sapiens
Identifier: SIGNOR-C597
Members: CHRNA4, CHRNB2, CHRNA5

Curated causal relations that act on it:
acetylcholine (small molecule) up-regulates the activity of Neuronal nicotinic acetylcholine receptor complex, alpha4-alpha5-beta2 (complex) by chemical activation.
  Evidence (PMID 25460185; Homo sapiens, neuron): Neuronal nicotinic acetylcholine receptors (nAChRs) are a heterogeneous family of pentameric ligand-gated cation channels that are expressed throughout the brain and involved in a wide range of physiological and pathophysiological processes. The nAChR subtypes share a common basic structure, but their biophysical and pharmacological properties depend on their subunit composition, which is therefore central to understanding their function in the nervous system and discovering new subtype selective drugs.The variety of subtypes in the mammalian nervous system, is mainly due to the diversity of the possible combinations of the eleven neuronal subunits (all but α8) expressed in this animal class. nAChR subtypes can be divided into two main classes: 1) αBgtx-sensitive subtypes which can be homomeric or heteromeric, and are made up of the α7, α9 and α10 subunits; and 2) αBtgx-insensitive receptors, which are heteromeric combinations of α2–6 and β2–4 subunits that bind nicotine with high affinity but not αBgtx (Fig. 1B)

nicotine (small molecule) up-regulates the activity of Neuronal nicotinic acetylcholine receptor complex, alpha4-alpha5-beta2 (complex) by chemical activation.
  Evidence (PMID 25460185; Homo sapiens, neuron): Neuronal nicotinic acetylcholine receptors (nAChRs) are a heterogeneous family of pentameric ligand-gated cation channels that are expressed throughout the brain and involved in a wide range of physiological and pathophysiological processes. The nAChR subtypes share a common basic structure, but their biophysical and pharmacological properties depend on their subunit composition, which is therefore central to understanding their function in the nervous system and discovering new subtype selective drugs.The variety of subtypes in the mammalian nervous system, is mainly due to the diversity of the possible combinations of the eleven neuronal subunits (all but α8) expressed in this animal class. nAChR subtypes can be divided into two main classes: 1) αBgtx-sensitive subtypes which can be homomeric or heteromeric, and are made up of the α7, α9 and α10 subunits; and 2) αBtgx-insensitive receptors, which are heteromeric combinations of α2–6 and β2–4 subunits that bind nicotine with high affinity but not αBgtx (Fig. 1B)

CHRNA4 (Neuronal acetylcholine receptor subunit alpha-4) is a component of Neuronal nicotinic acetylcholine receptor complex, alpha4-alpha5-beta2 (complex).
  Evidence (PMID 25460185; Homo sapiens, neuron): Neuronal nicotinic acetylcholine receptors (nAChRs) are a heterogeneous family of pentameric ligand-gated cation channels that are expressed throughout the brain and involved in a wide range of physiological and pathophysiological processes. The nAChR subtypes share a common basic structure, but their biophysical and pharmacological properties depend on their subunit composition, which is therefore central to understanding their function in the nervous system and discovering new subtype selective drugs.The variety of subtypes in the mammalian nervous system, is mainly due to the diversity of the possible combinations of the eleven neuronal subunits (all but α8) expressed in this animal class. nAChR subtypes can be divided into two main classes: 1) αBgtx-sensitive subtypes which can be homomeric or heteromeric, and are made up of the α7, α9 and α10 subunits; and 2) αBtgx-insensitive receptors, which are heteromeric combinations of α2–6 and β2–4 subunits that bind nicotine with high affinity but not αBgtx (Fig. 1B)

CHRNA5 (Neuronal acetylcholine receptor subunit alpha-5) is a component of Neuronal nicotinic acetylcholine receptor complex, alpha4-alpha5-beta2 (complex).
  Evidence (PMID 25460185; Homo sapiens, neuron): Neuronal nicotinic acetylcholine receptors (nAChRs) are a heterogeneous family of pentameric ligand-gated cation channels that are expressed throughout the brain and involved in a wide range of physiological and pathophysiological processes. The nAChR subtypes share a common basic structure, but their biophysical and pharmacological properties depend on their subunit composition, which is therefore central to understanding their function in the nervous system and discovering new subtype selective drugs.The variety of subtypes in the mammalian nervous system, is mainly due to the diversity of the possible combinations of the eleven neuronal subunits (all but α8) expressed in this animal class. nAChR subtypes can be divided into two main classes: 1) αBgtx-sensitive subtypes which can be homomeric or heteromeric, and are made up of the α7, α9 and α10 subunits; and 2) αBtgx-insensitive receptors, which are heteromeric combinations of α2–6 and β2–4 subunits that bind nicotine with high affinity but not αBgtx (Fig. 1B)

CHRNB2 (Neuronal acetylcholine receptor subunit beta-2) is a component of Neuronal nicotinic acetylcholine receptor complex, alpha4-alpha5-beta2 (complex).
  Evidence (PMID 25460185; Homo sapiens, neuron): Neuronal nicotinic acetylcholine receptors (nAChRs) are a heterogeneous family of pentameric ligand-gated cation channels that are expressed throughout the brain and involved in a wide range of physiological and pathophysiological processes. The nAChR subtypes share a common basic structure, but their biophysical and pharmacological properties depend on their subunit composition, which is therefore central to understanding their function in the nervous system and discovering new subtype selective drugs.The variety of subtypes in the mammalian nervous system, is mainly due to the diversity of the possible combinations of the eleven neuronal subunits (all but α8) expressed in this animal class. nAChR subtypes can be divided into two main classes: 1) αBgtx-sensitive subtypes which can be homomeric or heteromeric, and are made up of the α7, α9 and α10 subunits; and 2) αBtgx-insensitive receptors, which are heteromeric combinations of α2–6 and β2–4 subunits that bind nicotine with high affinity but not αBgtx (Fig. 1B)